# Proton-coupled folate transporter
Class: transporter
Family: SLC46 family of folate transporters
Genes: human SLC46A1; mouse Slc46a1; rat Slc46a1

Ligands:
Approved drug: indomethacin (inhibitor, inhibition, non-selective; pIC50 3.7; human; PMID 17129779)
Approved drug: sulfasalazine (inhibitor, inhibition, non-selective; pIC50 4.2; human; PMID 17129779)
[3H]N5-methylfolate (binding; human)
[3H]folic acid (non-selective; human)
[3H]folinic acid (binding; human)
[3H]methotrexate (non-selective; human)
[3H]pemetrexed (binding; human)